MIBiG BGC0001634: keywimysin

Organism: Streptomyces sp. NRRL F-5702 (NCBI taxon 1463870)
Biosynthetic class: ribosomal, RiPP
Locus: NZ_JOHD01000003.1, positions 9373-14846
Annotation: completeness unknown, quality questionable.

Compounds
keywimysin: C103H140N24O23, 2081.0523 Da; SMILES O=C(NC(CC1=CC=C(C=C1)O)C(NC(CC2=CC=CC=C2)C(NC(CC3=CC=C(C=C3)O)C(NCC(NC(CO)C(NC(CC4=CC=C(C=C4)O)C(NC(CCCCN)C(NC(CC5)C(NC(CC6=CC=C(C=C6)O)C(NC(CC7=CNC8=CC=CC=C78)C(NC(C(C)C)C(NC(CCCNC(N)=N)C(NC(CCCNC(N)=N)C(NC(C(C)CC)C(NC(C(C)CC)C(O)=O)=O)=O)=O)=O)=O)=O)=O)=O)=O)=O)=O)=O)=O)=O)CNC5=O; structure evidence: Mass spectrometry [doi:10.1038/nchembio.2319]

Genes, in cluster order
IH47_RS0104025 (WP_234316436.1; 588 aa, - strand): ABC transporter ATP-binding protein. predicted role: transport
IH47_RS0104030 (WP_030113303.1; 158 aa, - strand): lasso peptide biosynthesis B2 protein. predicted role: biosynthetic; domains PF13471
IH47_RS0104035 (WP_031052721.1; 83 aa, - strand): lasso peptide biosynthesis PqqD family chaperone. predicted role: biosynthetic, additional; domains Stand_Alone_Lasso_RRE, PF05402
IH47_RS0104040 (WP_050495135.1; 706 aa, - strand): asparagine synthase-related protein. predicted role: biosynthetic; domains Asn_synthase
IH47_RS1000000138045 (WP_018511015.1; 40 aa, - strand): keywimysin-related RiPP

References: PMID 28244986, doi:10.1038/nchembio.2319